Filiformin
KEGG compound C17133
Also called: (-)-Filiformin

Properties:
Formula: C15H19BrO
Exact mass: 294.0619
Mol weight: 295.21

Cross-references:
CAS: 62311-75-5
PubChem: 135626088
KNApSAcK: C00012560
